MNXR100944: Keratan sulfate II (core 4-linked) exchange

Reaction: Keratan sulfate II (core 4-linked) (MNXM7464) [side 1] = Keratan sulfate II (core 4-linked) (MNXM7464) [side 2]
Mass and charge balanced. Transport between compartments.
Compounds:
- Keratan sulfate II (core 4-linked) (MNXM7464; biggM:ksii_core4)

The same reaction in each source database:
- BiGG EX_ksii_core4_e (Keratan sulfate II (core 4-linked) exchange): Keratan sulfate II (core 4-linked) [model boundary] = Keratan sulfate II (core 4-linked) [extracellular]
- BiGG KSII_CORE4t (Keratan sulfate II (core4) transport, golgi to extracellular): Keratan sulfate II (core 4-linked) [extracellular] = Keratan sulfate II (core 4-linked) [Golgi]
- BiGG KSII_CORE4tly (Keratan sulfate II (core 4) transport, extracellular to lysosome): Keratan sulfate II (core 4-linked) [lysosome] = Keratan sulfate II (core 4-linked) [extracellular]
